Data on one enzyme class from the literature (BRENDA) (part 23 of 33)
Reaction: release of an N-terminal dipeptide, Xaa-Yaa-/-Zaa-, from a polypeptide, preferentially when Yaa is Pro, provided Zaa is neither Pro nor hydroxyproline
Inhibitors (-) in Rattus norvegicus: isoleucine thiazolidide (in vivo study) [Rosenblum 2003]; (1R,3S)-2-[(2S)-2-amino-2-cyclopentylacetyl]-3-ethynylcyclopentanecarbonitrile [Longenecker 2006]; (2S)-1-[(2S)-2-amino-2-cyclopentylacetyl]pyrrolidine-2-carbonitrile [Longenecker 2006]; (2S,5R)-1-[(2S)-2-amino-2-cyclopentylacetyl]-5-prop-1-yn-1-ylpyrrolidine-2-carbonitrile [Longenecker 2006]; 2-([8-(3-aminopiperidin-1-yl)-1,3-dimethyl-2,6-dioxo-1,2,3,6-tetrahydro-7H-purin-7-yl]methyl)benzonitrile [Longenecker 2006]; conformational flexibility of tyr548 is unique among protein family members and may be utilized in drug design to achieve peptidase selectivity [Longenecker 2006]; (3R)-3-amino-1-diaminophosphinyl-2-piperidinone (IC50: 46 nM) [Abe 2005]; (3S)-3-amino-1-diaminophosphinyl-2-perhydroazepinone (IC50: 130 nM) [Abe 2005]; (3S)-3-amino-1-diaminophosphinyl-2-piperidinone (IC50: 94 nM) [Abe 2005]; (3S)-3-amino-1-diaminophosphinyl-2-pyrrolidinone (IC50: 11 nM) [Abe 2005]; sulphostin (IC50: 21 nM) [Abe 2005]; (2S)-1-L-prolylpyrrolidine-2-carbonitrile (IC50: 2.9 nmol/L) [Sakashita 2006]; 3-((2S,4S)-4-anilino-2-pyrrolidinylcarbonyl)-1,3-thiazolidine (IC50: 190 nmol/L) [Sakashita 2006]; 3-L-prolyl-1,3-thiazolidine (IC50: 607 nmol/L) [Sakashita 2006]; 3-[(2S,4S)-4-(2-chloro-4-cyanophenyl)amino-2-pyrrolidinylcarbonyl]-1,3-thiazolidine (IC50: 21.8 nmol/L) [Sakashita 2006]; 3-[(2S,4S)-4-(2-cyanophenyl)amino-2-pyrrolidinylcarbonyl]-1,3-thiazolidine (IC50: 41.3 nmol/L) [Sakashita 2006]; 3-[(2S,4S)-4-(3,4-dicyanophenyl)amino-2-pyrrolidinylcarbonyl]-1,3-thiazolidine (IC50: 10.8 nmol/L) [Sakashita 2006]; 3-[(2S,4S)-4-(3,4-methylenedioxyphenyl)amino-2-pyrrolidinylcarbonyl]-1,3-thiazolidine (IC50: 34.5 nmol/L) [Sakashita 2006]; 3-[(2S,4S)-4-(3-chloro-4-cyanophenyl)amino-2-pyrrolidinylcarbonyl]-1,3-thiazolidine (IC50: 13.0 nmol/L) [Sakashita 2006]; 3-[(2S,4S)-4-(3-chloro-4-methoxyphenyl)amino-2-pyrrolidinylcarbonyl]-1,3-thiazolidine (IC50: 14.8 nmol/L) [Sakashita 2006]; 3-[(2S,4S)-4-(4-aminophenyl)amino-2-pyrrolidinylcarbonyl]-1,3-thiazolidine (IC50: 125 nmol/L) [Sakashita 2006]; 3-[(2S,4S)-4-(4-chlorophenyl)amino-2-pyrrolidinylcarbonyl]-1,3-thiazolidine (IC50: 55.1 nmol/L) [Sakashita 2006]; 3-[(2S,4S)-4-(4-cyanophenyl)amino-2-pyrrolidinylcarbonyl]-1,3-thiazolidine (IC50: 33.6 nmol/L) [Sakashita 2006]; 3-[(2S,4S)-4-(4-methanesulfonylphenyl)amino-2-pyrrolidinylcarbonyl]-1,3-thiazolidine (IC50: 43.8 nmol/L) [Sakashita 2006]; 3-[(2S,4S)-4-(4-nitrophenyl)amino-2-pyrrolidinylcarbonyl]-1,3-thiazolidine (IC50: 21.0 nmol/L) [Sakashita 2006]
Inhibitors (-) in Rattus norvegicus: 3-[(2S,4S)-4-(5-cyano-2-pyridyl)amino-2-pyrolidinylcarbonyl]-1,3-thiazolidine (IC50: 30.4 nmol/L) [Sakashita 2006]; 3-[(2S,4S)-4-(p-anisidino)-2-pyrrolidinylcarbonyl]-1,3-thiazolidine (IC50: 54.9 nmol/L) [Sakashita 2006]; 6-([(3S,5S)-5-([(2S)-2-cyanopyrrolidin-1-yl]carbonyl)pyrrolidin-3-yl]amino)pyridine-3-carbonitrile (IC50: 0.27 nmol/L) [Sakashita 2006]; 6-([2-((2-[(2S)-2-cyanopyrrolidin-1-yl]-2-oxoethyl)amino)ethyl]amino)pyridine-3-carbonitrile (IC50: 2.3 nmol/L) [Sakashita 2006]; 6-[(2-([2-oxo-2-(1,3-thiazolidin-3-yl)ethyl]amino)ethyl)amino]pyridine-3-carbonitrile (IC50: 500 nmol/L) [Sakashita 2006]; 6-{2-[2-(5-cyano-4,5-dihydropyrazol-1-yl)-2-oxoethylamino]ethylamino}nicotinonitrile (i.e. KR-62436, IC50: 0.00078 mM, selective competitive inhibitor, good lead compound for further development as a new anti-diabetic agent, almost completely inhibits DPP-IV mediated degradation of glucagon-like peptide-1) [Kim 2005]; Lys[Z(NO2)]-pyrrolidide (inhibition of DPPIV catalytic activity is associated with inhibition of NHE3-mediated NaHCO3 reabsorption in the native renal proximal tubule) [Girardi 2008]; (2S)-1-[(2S)-pyrrolidin-2-ylcarbonyl]pyrrolidine-2-carbonitrile [Kondo 2007a, Kondo 2007b]; (2S)-1-[(4S)-4-(azocan-1-ylcarbonyl)-L-prolyl]pyrrolidine-2-carbonitrile [Kondo 2007a]; (2S)-1-[[(2S,4R)-4-(2-hydroxyethyl)pyrrolidin-2-yl]carbonyl]pyrrolidine-2-carbonitrile [Kondo 2007a]; (2S)-1-[[(2S,4S)-4-(azepan-1-ylcarbonyl)pyrrolidin-2-yl]carbonyl]pyrrolidine-2-carbonitrile [Kondo 2007a]; (2S)-1-[[(2S,4S)-4-(azetidin-1-ylcarbonyl)pyrrolidin-2-yl]carbonyl]pyrrolidine-2-carbonitrile [Kondo 2007a]; (2S)-1-[[(2S,4S)-4-(hydroxymethyl)pyrrolidin-2-yl]carbonyl]pyrrolidine-2-carbonitrile [Kondo 2007a]; (2S)-1-[[(2S,4S)-4-(morpholin-4-ylcarbonyl)pyrrolidin-2-yl]carbonyl]pyrrolidine-2-carbonitrile [Kondo 2007a]; (2S)-1-[[(2S,4S)-4-(piperidin-1-ylcarbonyl)pyrrolidin-2-yl]carbonyl]pyrrolidine-2-carbonitrile [Kondo 2007a]; (2S)-1-[[(2S,4S)-4-(pyrrolidin-1-ylcarbonyl)pyrrolidin-2-yl]carbonyl]pyrrolidine-2-carbonitrile [Kondo 2007a]; (2S)-1-[[(2S,4S)-4-(thiomorpholin-4-ylcarbonyl)pyrrolidin-2-yl]carbonyl]pyrrolidine-2-carbonitrile [Kondo 2007a]; (2S)-1-[[(2S,4S)-4-allylpyrrolidin-2-yl]carbonyl]pyrrolidine-2-carbonitrile [Kondo 2007a, Kondo 2007b]; (2S)-1-[[(2S,4S)-4-propylpyrrolidin-2-yl]carbonyl]pyrrolidine-2-carbonitrile [Kondo 2007a, Kondo 2007b]; (2S)-1-[[(2S,4S,5S)-4-(1,3-dihydro-2H-isoindol-2-ylcarbonyl)-5-methylpyrrolidin-2-yl]carbonyl]pyrrolidine-2-carbonitrile [Kondo 2007a]
Inhibitors (-) in Rattus norvegicus: (2S)-1-[[(2S,4S,5S)-4-(azetidin-1-ylcarbonyl)-5-methylpyrrolidin-2-yl]carbonyl]pyrrolidine-2-carbonitrile [Kondo 2007a]; (2S)-1-[[(2S,4S,5S)-5-methyl-4-(morpholin-4-ylcarbonyl)pyrrolidin-2-yl]carbonyl]pyrrolidine-2-carbonitrile [Kondo 2007a]; (2S)-1-[[(2S,4S,5S)-5-methyl-4-(piperidin-1-ylcarbonyl)pyrrolidin-2-yl]carbonyl]pyrrolidine-2-carbonitrile [Kondo 2007a]; (2S)-1-[[(2S,4S,5S)-5-methyl-4-(pyrrolidin-1-ylcarbonyl)pyrrolidin-2-yl]carbonyl]pyrrolidine-2-carbonitrile [Kondo 2007a]; (2S)-1-[[(2S,4S,5S)-5-methyl-4-(thiomorpholin-4-ylcarbonyl)pyrrolidin-2-yl]carbonyl]pyrrolidine-2-carbonitrile [Kondo 2007a]; (2S,3S,5S)-5-[[(2S)-2-cyanopyrrolidin-1-yl]carbonyl]-N,N,2-trimethylpyrrolidine-3-carboxamide [Kondo 2007a, Kondo 2008]; (2S,3S,5S)-5-[[(2S)-2-cyanopyrrolidin-1-yl]carbonyl]-N-ethyl-N,2-dimethylpyrrolidine-3-carboxamide [Kondo 2007a]; (3S,5S)-5-[[(2S)-2-cyanopyrrolidin-1-yl]carbonyl]-N,N-diethylpyrrolidine-3-carboxamide [Kondo 2007a]; (3S,5S)-5-[[(2S)-2-cyanopyrrolidin-1-yl]carbonyl]-N,N-dimethylpyrrolidine-3-carboxamide [Kondo 2007a]; (3S,5S)-5-[[(2S)-2-cyanopyrrolidin-1-yl]carbonyl]-N-ethyl-N-methylpyrrolidine-3-carboxamide [Kondo 2007a]; (3S,5S)-5-[[(2S)-2-cyanopyrrolidin-1-yl]carbonyl]-N-ethylpyrrolidine-3-carboxamide [Kondo 2007a]; (3S,5S)-5-[[(2S)-2-cyanopyrrolidin-1-yl]carbonyl]-N-methylpyrrolidine-3-carboxamide [Kondo 2007a]; (3S,5S)-5-[[(2S)-2-cyanopyrrolidin-1-yl]carbonyl]-N-propylpyrrolidine-3-carboxamide [Kondo 2007a]; (3S,5S)-5-[[(2S)-2-cyanopyrrolidin-1-yl]carbonyl]pyrrolidine-3-carboxamide [Kondo 2007a]; 2-[(3R,5S)-5-[[(2S)-2-cyanopyrrolidin-1-yl]carbonyl]pyrrolidin-3-yl]-N,N-dimethylacetamide [Kondo 2007a]; 3-[(3S,5S)-5-[[(2S)-2-cyanopyrrolidin-1-yl]carbonyl]pyrrolidin-3-yl]-N,N-dimethylpropanamide [Kondo 2007a]; [(3R,5S)-5-[[(2S)-2-cyanopyrrolidin-1-yl]carbonyl]pyrrolidin-3-yl]acetic acid [Kondo 2007a]; (2S)-1-([(2S,4S)-4-[(2E)-but-2-en-1-yl]pyrrolidin-2-yl]carbonyl)pyrrolidine-2-carbonitrile [Kondo 2007b]; (2S)-1-[(4R)-4-tricyclo[3.3.1.13,7]dec-2-yl-L-prolyl]pyrrolidine-2-carbonitrile [Kondo 2007b]; (2S)-1-[[(2S,4R)-4-(2,6-dimethylphenyl)pyrrolidin-2-yl]carbonyl]pyrrolidine-2-carbonitrile [Kondo 2007b]; (2S)-1-[[(2S,4R)-4-(2-ethyl-4-hydroxy-6-methylphenyl)pyrrolidin-2-yl]carbonyl]pyrrolidine-2-carbonitrile [Kondo 2007b]; (2S)-1-[[(2S,4R)-4-(2-hydroxyphenyl)pyrrolidin-2-yl]carbonyl]pyrrolidine-2-carbonitrile [Kondo 2007b]; (2S)-1-[[(2S,4R)-4-(3-hydroxy-2,4,6-trimethylphenyl)pyrrolidin-2-yl]carbonyl]pyrrolidine-2-carbonitrile [Kondo 2007b]
Inhibitors (-) in Rattus norvegicus: (2S)-1-[[(2S,4R)-4-(3-hydroxy-2,6-dimethylphenyl)pyrrolidin-2-yl]carbonyl]pyrrolidine-2-carbonitrile [Kondo 2007b]; (2S)-1-[[(2S,4R)-4-(3-hydroxy-2-methoxy-6-methylphenyl)pyrrolidin-2-yl]carbonyl]pyrrolidine-2-carbonitrile [Kondo 2007b]; (2S)-1-[[(2S,4R)-4-(3-hydroxyphenyl)pyrrolidin-2-yl]carbonyl]pyrrolidine-2-carbonitrile [Kondo 2007b]; (2S)-1-[[(2S,4R)-4-(4-hydroxy-2,6-dimethoxyphenyl)pyrrolidin-2-yl]carbonyl]pyrrolidine-2-carbonitrile [Kondo 2007b]; (2S)-1-[[(2S,4R)-4-(4-hydroxy-2,6-dimethylphenyl)pyrrolidin-2-yl]carbonyl]pyrrolidine-2-carbonitrile [Kondo 2007b]; (2S)-1-[[(2S,4R)-4-(4-hydroxy-2-methoxy-6-methylphenyl)pyrrolidin-2-yl]carbonyl]pyrrolidine-2-carbonitrile [Kondo 2007b]; (2S)-1-[[(2S,4R)-4-(4-hydroxyphenyl)pyrrolidin-2-yl]carbonyl]pyrrolidine-2-carbonitrile [Kondo 2007b]; (2S)-1-[[(2S,4R)-4-cyclohexylpyrrolidin-2-yl]carbonyl]pyrrolidine-2-carbonitrile [Kondo 2007b]; (2S)-1-[[(2S,4R)-4-phenylpyrrolidin-2-yl]carbonyl]pyrrolidine-2-carbonitrile [Kondo 2007b]; (2S)-1-[[(2S,4S)-4-isobutylpyrrolidin-2-yl]carbonyl]pyrrolidine-2-carbonitrile [Kondo 2007b]; (2S)-1-[[(2S,4S)-4-phenylpyrrolidin-2-yl]carbonyl]pyrrolidine-2-carbonitrile [Kondo 2007b]; 4beta-[4-(hydroxyphenyl)prolyl]prolinenitriles show a potent inhibitory activity with a long duration of action. Metabolic formation of the corresponding phenol glucuronates is found to contribute to their long duration of action [Kondo 2007b]; (3S,5S)-5-(1,3-thiazolidin-3-ylcarbonyl)pyrrolidin-3-yl 4-cyanobenzoate [Sakashita 2007]; (3S,5S)-5-(1,3-thiazolidin-3-ylcarbonyl)pyrrolidin-3-yl benzoate [Sakashita 2007]; (3S,5S)-N-(4-chlorophenyl)-5-(1,3-thiazolidin-3-ylcarbonyl)pyrrolidin-3-amine [Sakashita 2007]; (3S,5S)-N-(4-methoxyphenyl)-5-(1,3-thiazolidin-3-ylcarbonyl)pyrrolidin-3-amine [Sakashita 2007]; (3S,5S)-N-(4-nitrophenyl)-5-(1,3-thiazolidin-3-ylcarbonyl)pyrrolidin-3-amine [Sakashita 2007]; (3S,5S)-N-benzyl-5-(1,3-thiazolidin-3-ylcarbonyl)pyrrolidin-3-amine [Sakashita 2007]; (3S,5S)-N-phenyl-5-(1,3-thiazolidin-3-ylcarbonyl)pyrrolidin-3-amine [Sakashita 2007]; 1-(4-cyanophenyl)-3-[(3S,5S)-5-(1,3-thiazolidin-3-ylcarbonyl)pyrrolidin-3-yl]urea [Sakashita 2007]; 1-phenyl-3-[(3S,5S)-5-(1,3-thiazolidin-3-ylcarbonyl)pyrrolidin-3-yl]urea [Sakashita 2007]; 1-[(3S,5S)-5-(1,3-thiazolidin-3-ylcarbonyl)pyrrolidin-3-yl]-1,2,3,4-tetrahydroquinoline [Sakashita 2007]; 2-[(3S,5S)-5-(1,3-thiazolidin-3-ylcarbonyl)pyrrolidin-3-yl]isoindoline [Sakashita 2007]; 2-[(4-cyanobenzyl)[(3S,5S)-5-(1,3-thiazolidin-3-ylcarbonyl)pyrrolidin-3-yl]amino]acetamide [Sakashita 2007]
Inhibitors (-) in Rattus norvegicus: 4,4'-([[(3S,5S)-5-(1,3-thiazolidin-3-ylcarbonyl)pyrrolidin-3-yl]imino]dimethanediyl)dibenzonitrile [Sakashita 2007]; 4-([(1-methylethyl)[(3S,5S)-5-(1,3-thiazolidin-3-ylcarbonyl)pyrrolidin-3-yl]amino]methyl)benzonitrile [Sakashita 2007]; 4-([butyl[(3S,5S)-5-(1,3-thiazolidin-3-ylcarbonyl)pyrrolidin-3-yl]amino]methyl)benzonitrile [Sakashita 2007]; 4-([methyl[(3S,5S)-5-(1,3-thiazolidin-3-ylcarbonyl)pyrrolidin-3-yl]amino]methyl)benzonitrile [Sakashita 2007]; 4-([[(3S,5S)-5-(1,3-thiazolidin-3-ylcarbonyl)pyrrolidin-3-yl]amino]methyl)benzonitrile [Sakashita 2007]; 4-cyano-N-(4-cyanobenzyl)-N-[(3S,5S)-5-(1,3-thiazolidin-3-ylcarbonyl)pyrrolidin-3-yl]benzamide [Sakashita 2007]; 4-cyano-N-[(3S,5S)-5-(1,3-thiazolidin-3-ylcarbonyl)pyrrolidin-3-yl]benzamide [Sakashita 2007]; 4-cyano-N-[(3S,5S)-5-(1,3-thiazolidin-3-ylcarbonyl)pyrrolidin-3-yl]benzenesulfonamide [Sakashita 2007]; 4-[[(3S,5S)-5-(1,3-thiazolidin-3-ylcarbonyl)pyrrolidin-3-yl]amino]benzonitrile [Sakashita 2007]; 5-bromo-2-[(3S,5S)-5-(1,3-thiazolidin-3-ylcarbonyl)pyrrolidin-3-yl]isoindoline [Sakashita 2007]; 5-chloro-2-[(3S,5S)-5-(1,3-thiazolidin-3-ylcarbonyl)pyrrolidin-3-yl]isoindoline [Sakashita 2007]; 5-fluoro-2-[(3S,5S)-5-(1,3-thiazolidin-3-ylcarbonyl)pyrrolidin-3-yl]isoindoline [Sakashita 2007]; 5-methoxy-2-[(3S,5S)-5-(1,3-thiazolidin-3-ylcarbonyl)pyrrolidin-3-yl]isoindoline [Sakashita 2007]; 5-nitro-2-[(3S,5S)-5-(1,3-thiazolidin-3-ylcarbonyl)pyrrolidin-3-yl]isoindoline [Sakashita 2007]; ethyl N-(4-cyanobenzyl)-N-[(3S,5S)-5-(1,3-thiazolidin-3-ylcarbonyl)pyrrolidin-3-yl]glycinate [Sakashita 2007]; N-(4-cyanobenzyl)-N-[(3S,5S)-5-(1,3-thiazolidin-3-ylcarbonyl)pyrrolidin-3-yl]-b-alanine [Sakashita 2007]; N-[(3S,5S)-5-(1,3-thiazolidin-3-ylcarbonyl)pyrrolidin-3-yl]benzamide [Sakashita 2007]; N-[(3S,5S)-5-(1,3-thiazolidin-3-ylcarbonyl)pyrrolidin-3-yl]benzenesulfonamide [Sakashita 2007]; NVP-DPP728 [Sakashita 2007]; [(4-cyanobenzyl)[(3S,5S)-5-(1,3-thiazolidin-3-ylcarbonyl)pyrrolidin-3-yl]amino]acetic acid [Sakashita 2007]; (2R,3R,5S)-5-[[(2S)-2-cyanopyrrolidin-1-yl]carbonyl]-N,N,2-trimethylpyrrolidine-3-carboxamide [Kondo 2008]; (2R,3S,5S)-5-[[(2S)-2-cyanopyrrolidin-1-yl]carbonyl]-N,N,2-trimethylpyrrolidine-3-carboxamide [Kondo 2008]; (2S,3R,5S)-5-[[(2S)-2-cyanopyrrolidin-1-yl]carbonyl]-N,N,2-trimethylpyrrolidine-3-carboxamide [Kondo 2008]; (2S,3S,5S)-5-[[(2S)-2-cyanopyrrolidin-1-yl]carbonyl]-2-ethyl-N,N-dimethylpyrrolidine-3-carboxamide [Kondo 2008]; (2S,4S,5S)-N-(cyanomethyl)-4-(1,3-dihydro-2H-isoindol-2-ylcarbonyl)-N-ethyl-5-methylpyrrolidine-2-carboxamide [Kondo 2008]
Inhibitors (-) in Rattus norvegicus: (2S,4S,5S)-N-(cyanomethyl)-4-isobutyryl-5-methyl-N-prop-2-yn-1-ylpyrrolidine-2-carboxamide [Kondo 2008]; (2S,4S,5S)-N-(cyanomethyl)-4-isobutyryl-5-methyl-N-propylpyrrolidine-2-carboxamide [Kondo 2008]; (2S,4S,5S)-N-(cyanomethyl)-4-isobutyryl-5-methylpyrrolidine-2-carboxamide [Kondo 2008]; (2S,4S,5S)-N-(cyanomethyl)-4-isobutyryl-N,5-dimethylpyrrolidine-2-carboxamide [Kondo 2008]; (2S,4S,5S)-N-(cyanomethyl)-N-cyclopropyl-4-isobutyryl-5-methylpyrrolidine-2-carboxamide [Kondo 2008]; (2S,4S,5S)-N-(cyanomethyl)-N-ethyl-4-isobutyryl-5-methylpyrrolidine-2-carboxamide [Kondo 2008]; (2S,4S,5S)-N-(cyanomethyl)-N-ethyl-5-methyl-4-(morpholin-4-ylcarbonyl)pyrrolidine-2-carboxamide [Kondo 2008]; (2S,4S,5S)-N-(cyanomethyl)-N-ethyl-5-methyl-4-(piperidin-1-ylcarbonyl)pyrrolidine-2-carboxamide [Kondo 2008]; (2S,4S,5S)-N-(cyanomethyl)-N-ethyl-5-methyl-4-(pyrrolidin-1-ylcarbonyl)pyrrolidine-2-carboxamide [Kondo 2008]; (2S,4S,5S)-N-allyl-N-(cyanomethyl)-4-isobutyryl-5-methylpyrrolidine-2-carboxamide [Kondo 2008]; (2S,4S,5S)-N4-benzyl-N2-(cyanomethyl)-N2-ethyl-5-methylpyrrolidine-2,4-dicarboxamide [Kondo 2008]; 2-[(2S,3R,5S)-5-[[(2S)-2-cyanopyrrolidin-1-yl]carbonyl]-2-methylpyrrolidin-3-yl]-N,N-dimethylacetamide [Kondo 2008]; (2S)-1-[[(2S,4S)-4-(1,3-dihydro-2H-isoindol-2-ylcarbonyl)pyrrolidin-2-yl]carbonyl]pyrrolidine-2-carbonitrile (in vivo plasma DPP-IV inhibition in Wistar rats) [Tsai 2006]; 5-chloro-2-[[(3S,5S)-5-(pyrrolidin-1-ylcarbonyl)pyrrolidin-3-yl]carbonyl]isoindoline (in vivo plasma DPP-IV inhibition in Wistar rats) [Tsai 2006]; 1-[1-(2-cyanobenzyl)-4,5-bis(methylcarbamoyl)-1H-imidazol-2-yl]piperidin-3-aminium [Kurukulasuriya 2006]; 1-[1-(2-cyanobenzyl)-5-methyl-4,6-dioxo-1,4,5,6-tetrahydropyrrolo[3,4-d]imidazol-2-yl]piperidin-3-aminium [Kurukulasuriya 2006]; 1-[7-(2-cyanobenzyl)-1,3-dimethyl-2,6-dioxo-2,3,4,5,6,7-hexahydro-1H-purin-8-yl]piperidin-3-aminium [Kurukulasuriya 2006]; 3-([2-[(2S)-2-cyanopyrrolidin-1-yl]-2-oxoethyl]amino)-N-(3,4-dimethoxyphenyl)-3-methylbutanamide (in vivo efficacy in rat models after oral administration. The inhibitor has potential for further development as antidiabetic agent) [Coumar 2007]; N3-[2-[(2S)-2-cyanopyrrolidin-1-yl]-1,1-dimethyl-2-oxoethyl]-N-(2-pyridin-2-ylethyl)-b-alaninamide (in vivo efficacy in rat models after oral administration) [Coumar 2007]; (3'S,5'S)-5'-(1,3-thiazolidin-3-ylcarbonyl)-1,3'-bipyrrolidine [Yoshida 2007]; (4-[4-[(3S,5S)-5-(1,3-thiazolidin-3-ylcarbonyl)pyrrolidin-3-yl]piperazin-1-yl]phenyl)ethynamine [Yoshida 2007]
Inhibitors (-) in Rattus norvegicus: 1-(2-chlorophenyl)-4-[(3S,5S)-5-(1,3-thiazolidin-3-ylcarbonyl)pyrrolidin-3-yl]piperazine [Yoshida 2007]; 1-(3,4-dichlorophenyl)-4-[(3S,5S)-5-(1,3-thiazolidin-3-ylcarbonyl)pyrrolidin-3-yl]piperazine [Yoshida 2007]; 1-(3-chlorophenyl)-4-[(3S,5S)-5-(1,3-thiazolidin-3-ylcarbonyl)pyrrolidin-3-yl]piperazine [Yoshida 2007]; 1-(4-bromophenyl)-4-[(3S,5S)-5-(1,3-thiazolidin-3-ylcarbonyl)pyrrolidin-3-yl]piperazine [Yoshida 2007]; 1-(4-chlorophenyl)-4-[(3S,5S)-5-(1,3-thiazolidin-3-ylcarbonyl)pyrrolidin-3-yl]piperazine [Yoshida 2007]; 1-(4-ethynylpyridin-2-yl)-4-[(3S,5S)-5-(1,3-thiazolidin-3-ylcarbonyl)pyrrolidin-3-yl]piperazine [Yoshida 2007]; 1-(4-fluorophenyl)-4-[(3S,5S)-5-(1,3-thiazolidin-3-ylcarbonyl)pyrrolidin-3-yl]piperazine [Yoshida 2007]; 1-(4-methoxyphenyl)-4-[(3S,5S)-5-(1,3-thiazolidin-3-ylcarbonyl)pyrrolidin-3-yl]piperazine [Yoshida 2007]; 1-(4-nitrophenyl)-4-[(3S,5S)-5-(1,3-thiazolidin-3-ylcarbonyl)pyrrolidin-3-yl]-1,4-diazepane [Yoshida 2007]; 1-(4-nitrophenyl)-4-[(3S,5S)-5-(1,3-thiazolidin-3-ylcarbonyl)pyrrolidin-3-yl]piperazine [Yoshida 2007]; 1-(5-chloropyridin-2-yl)-4-[(3S,5S)-5-(1,3-thiazolidin-3-ylcarbonyl)pyrrolidin-3-yl]piperazine [Yoshida 2007]; 1-(5-nitropyridin-2-yl)-4-[(3S,5S)-5-(1,3-thiazolidin-3-ylcarbonyl)pyrrolidin-3-yl]piperazine [Yoshida 2007]; 1-(diphenylmethyl)-4-[(3S,5S)-5-(1,3-thiazolidin-3-ylcarbonyl)pyrrolidin-3-yl]piperazine [Yoshida 2007]; 1-benzyl-4-[(3S,5S)-5-(1,3-thiazolidin-3-ylcarbonyl)pyrrolidin-3-yl]piperazine [Yoshida 2007]; 1-methyl-4-[(3S,5S)-5-(1,3-thiazolidin-3-ylcarbonyl)pyrrolidin-3-yl]piperazine [Yoshida 2007]; 1-phenyl-4-[(3S,5S)-5-(1,3-thiazolidin-3-ylcarbonyl)pyrrolidin-3-yl]piperazine [Yoshida 2007]; 1-pyridin-2-yl-4-[(3S,5S)-5-(1,3-thiazolidin-3-ylcarbonyl)pyrrolidin-3-yl]piperazine [Yoshida 2007]; 1-pyridin-4-yl-4-[(3S,5S)-5-(1,3-thiazolidin-3-ylcarbonyl)pyrrolidin-3-yl]piperazine [Yoshida 2007]; 1-[(3S,5S)-5-(1,3-thiazolidin-3-ylcarbonyl)pyrrolidin-3-yl]-4-[4-(trifluoromethyl)phenyl]piperazine [Yoshida 2007]; 1-[(3S,5S)-5-(1,3-thiazolidin-3-ylcarbonyl)pyrrolidin-3-yl]-4-[5-(trifluoromethyl)pyridin-2-yl]piperazine [Yoshida 2007]; 1-[(3S,5S)-5-(1,3-thiazolidin-3-ylcarbonyl)pyrrolidin-3-yl]piperidine [Yoshida 2007]; 2-[4-[(3S,5S)-5-(1,3-thiazolidin-3-ylcarbonyl)pyrrolidin-3-yl]piperazin-1-yl]nicotinonitrile [Yoshida 2007]; 3-[(2S)-pyrrolidin-2-ylcarbonyl]-1,3-thiazolidine [Yoshida 2007]; 4-(4-nitrophenyl)-1-[(3S,5S)-5-(1,3-thiazolidin-3-ylcarbonyl)pyrrolidin-3-yl]piperidine [Yoshida 2007]
Inhibitors (-) in Rattus norvegicus: 4-phenyl-1-[(3S,5S)-5-(1,3-thiazolidin-3-ylcarbonyl)pyrrolidin-3-yl]piperidine [Yoshida 2007]; 4-[(3S,5S)-5-(1,3-thiazolidin-3-ylcarbonyl)pyrrolidin-3-yl]morpholine [Yoshida 2007]; 4-[4-[(3S,5S)-5-(1,3-thiazolidin-3-ylcarbonyl)pyrrolidin-3-yl]piperazin-1-yl]benzene-1,2-dicarbonitrile [Yoshida 2007]; 6-[4-[(3S,5S)-5-(1,3-thiazolidin-3-ylcarbonyl)pyrrolidin-3-yl]piperazin-1-yl]nicotinonitrile [Yoshida 2007]; (2R)-1-(2,4-dichlorophenyl)-4-oxo-4-[3-(trifluoromethyl)-5,6-dihydro[1,2,4]triazolo[4,3-a]pyrazin-7(8H)-yl]butan-2-amine [Kim 2007]; (2R)-1-(2,4-difluorophenyl)-4-oxo-4-[3-(trifluoromethyl)-5,6-dihydro[1,2,4]triazolo[4,3-a]pyrazin-7(8H)-yl]butan-2-amine [Kim 2007]; (2R)-1-(2,5-dichlorophenyl)-4-oxo-4-[3-(trifluoromethyl)-5,6-dihydro[1,2,4]triazolo[4,3-a]pyrazin-7(8H)-yl]butan-2-amine [Kim 2007]; (2R)-1-(2,5-difluorophenyl)-4-oxo-4-(3-pyridin-4-yl-5,6-dihydro[1,2,4]triazolo[4,3-a]pyrazin-7(8H)-yl)butan-2-amine [Kim 2007]; (2R)-1-(2,5-difluorophenyl)-4-oxo-4-[3-(trifluoromethyl)-5,6-dihydro[1,2,4]triazolo[4,3-a]pyrazin-7(8H)-yl]butan-2-amine [Kim 2007]; (2R)-1-(2,5-difluorophenyl)-4-[3-(2,5-difluorophenyl)-5,6-dihydro[1,2,4]triazolo[4,3-a]pyrazin-7(8H)-yl]-4-oxobutan-2-amine [Kim 2007]; (2R)-1-(2,5-difluorophenyl)-4-[3-(4-fluorophenyl)-5,6-dihydro[1,2,4]triazolo[4,3-a]pyrazin-7(8H)-yl]-4-oxobutan-2-amine [Kim 2007]; (2R)-1-(2-chloro-4,5-difluorophenyl)-4-oxo-4-[3-(trifluoromethyl)-5,6-dihydro[1,2,4]triazolo[4,3-a]pyrazin-7(8H)-yl]butan-2-amine [Kim 2007]; (2R)-1-(2-chlorophenyl)-4-oxo-4-[3-(trifluoromethyl)-5,6-dihydro[1,2,4]triazolo[4,3-a]pyrazin-7(8H)-yl]butan-2-amine [Kim 2007]; (2R)-1-(2-fluorophenyl)-4-oxo-4-[3-(trifluoromethyl)-5,6-dihydro[1,2,4]triazolo[4,3-a]pyrazin-7(8H)-yl]butan-2-amine [Kim 2007]; (2R)-1-(3,4-dichlorophenyl)-4-oxo-4-[3-(trifluoromethyl)-5,6-dihydro[1,2,4]triazolo[4,3-a]pyrazin-7(8H)-yl]butan-2-amine [Kim 2007]; (2R)-1-(3,4-difluorophenyl)-4-oxo-4-[3-(trifluoromethyl)-5,6-dihydro[1,2,4]triazolo[4,3-a]pyrazin-7(8H)-yl]butan-2-amine [Kim 2007]; (2R)-1-(3-chlorophenyl)-4-oxo-4-[3-(trifluoromethyl)-5,6-dihydro[1,2,4]triazolo[4,3-a]pyrazin-7(8H)-yl]butan-2-amine [Kim 2007]; (2R)-1-(3-fluorophenyl)-4-oxo-4-[3-(trifluoromethyl)-5,6-dihydro[1,2,4]triazolo[4,3-a]pyrazin-7(8H)-yl]butan-2-amine [Kim 2007]; (2R)-1-(4-chloro-2,5-difluorophenyl)-4-oxo-4-[3-(trifluoromethyl)-5,6-dihydro[1,2,4]triazolo[4,3-a]pyrazin-7(8H)-yl]butan-2-amine [Kim 2007]; (2R)-1-(4-chlorophenyl)-4-oxo-4-[3-(trifluoromethyl)-5,6-dihydro[1,2,4]triazolo[4,3-a]pyrazin-7(8H)-yl]butan-2-amine [Kim 2007]
Inhibitors (-) in Rattus norvegicus: (2R)-1-(4-fluorophenyl)-4-oxo-4-[3-(trifluoromethyl)-5,6-dihydro[1,2,4]triazolo[4,3-a]pyrazin-7(8H)-yl]butan-2-amine [Kim 2007]; (2R)-1-(5-chloro-2-fluorophenyl)-4-oxo-4-[3-(trifluoromethyl)-5,6-dihydro[1,2,4]triazolo[4,3-a]pyrazin-7(8H)-yl]butan-2-amine [Kim 2007]; (2R)-4-(3-cyclopropyl-5,6-dihydro[1,2,4]triazolo[4,3-a]pyrazin-7(8H)-yl)-4-oxo-1-(2,4,5-trifluorophenyl)butan-2-amine [Kim 2007]; (2R)-4-(3-ethyl-5,6-dihydro[1,2,4]triazolo[4,3-a]pyrazin-7(8H)-yl)-4-oxo-1-(2,4,5-trifluorophenyl)butan-2-amine [Kim 2007]; (2R)-4-oxo-1-(pentafluorophenyl)-4-[3-(trifluoromethyl)-5,6-dihydro[1,2,4]triazolo[4,3-a]pyrazin-7(8H)-yl]butan-2-amine [Kim 2007]; (2R)-4-oxo-4-[3-(trifluoromethyl)-5,6-dihydro[1,2,4]triazolo[4,3-a]pyrazin-7(8H)-yl]-1-(2,3,5-trifluorophenyl)butan-2-amine [Kim 2007]; (2R)-4-oxo-4-[3-(trifluoromethyl)-5,6-dihydro[1,2,4]triazolo[4,3-a]pyrazin-7(8H)-yl]-1-(2,3,6-trifluorophenyl)butan-2-amine [Kim 2007]; (2R)-4-oxo-4-[3-(trifluoromethyl)-5,6-dihydro[1,2,4]triazolo[4,3-a]pyrazin-7(8H)-yl]-1-(2,4,6-trifluorophenyl)butan-2-amine [Kim 2007]; (2R)-4-oxo-4-[3-(trifluoromethyl)-5,6-dihydro[1,2,4]triazolo[4,3-a]pyrazin-7(8H)-yl]-1-[2-(trifluoromethyl)phenyl]butan-2-amine [Kim 2007]; (2R)-4-oxo-4-[3-(trifluoromethyl)-5,6-dihydro[1,2,4]triazolo[4,3-a]pyrazin-7(8H)-yl]-1-[3-(trifluoromethyl)phenyl]butan-2-amine [Kim 2007]; (2R)-4-oxo-4-[3-(trifluoromethyl)-5,6-dihydro[1,2,4]triazolo[4,3-a]pyrazin-7(8H)-yl]-1-[4-(trifluoromethyl)phenyl]butan-2-amine [Kim 2007]; (2R)-4-[3-(difluoromethyl)-5,6-dihydro[1,2,4]triazolo[4,3-a]pyrazin-7(8H)-yl]-4-oxo-1-(2,4,5-trifluorophenyl)butan-2-amine [Kim 2007]; 7-[(3R)-3-amino-4-(2,4,5-trifluorophenyl)butanoyl]-N-tert-butyl-5,6,7,8-tetrahydro[1,2,4]triazolo[4,3-a]pyrazine-3-carboxamide [Kim 2007]; ethyl 7-[(3R)-3-amino-4-(2,4,5-trifluorophenyl)butanoyl]-5,6,7,8-tetrahydro[1,2,4]triazolo[4,3-a]pyrazine-3-carboxylate [Kim 2007]; ethyl 7-[(3R)-3-amino-4-(2,5-difluorophenyl)butanoyl]-5,6,7,8-tetrahydro[1,2,4]triazolo[4,3-a]pyrazine-3-carboxylate [Kim 2007]; sitagliptin [Kim 2007, Matsuyama-Yokono 2008, Tsai 2009a, Thomas 2008, Nordhoff 2009a]; [7-[(3R)-3-amino-4-(2,5-difluorophenyl)butanoyl]-5,6,7,8-tetrahydro[1,2,4]triazolo[4,3-a]pyrazin-3-yl]methanol [Kim 2007]; (1S,2R,5S)-5-[3-(trifluoromethyl)-5,6-dihydro[1,2,4]triazolo[4,3-a]pyrazin-7(8H)-yl]-2-(2,4,5-trifluorophenyl)cyclohexanamine (the inhibitor has similar potency to sitagliptin and excellent pharmacokinetic properties) [Biftu 2007a]; 2-tert-butyl-5-[N-(2-hydroxy-1,1-dimethylethyl)glycyl-(4S)-4-fluoro-L-prolyl]-1,3,4-oxadiazole (pharmacokinetic data) [Koo 2007]
Inhibitors (-) in Rattus norvegicus: (3R)-4-[(3R)-3-amino-4-(2,4,5-trifluorophenyl)butanoyl]-3-(2,2,2-trifluoroethyl)-1,4-diazepan-2-one (competitive, reversible inhibitor. Pharmacokinetic parameters) [Biftu 2007b]; (3R)-4-[(3R)-3-amino-4-(2,4,5-trifluorophenyl)butanoyl]-3-methyl-1,4-diazepan-2-one (pharmacokinetic parameters) [Biftu 2007b]; (2R)-1-(2,5-difluorophenyl)-4-oxo-4-(2-phenyl-1,4,6,7-tetrahydro-5H-imidazo[4,5-c]pyridin-5-yl)butan-2-amine [Chen 2007]; (2R)-1-(2,5-difluorophenyl)-4-oxo-4-[2-(trifluoromethyl)-1,4,6,7-tetrahydro-5H-imidazo[4,5-c]pyridin-5-yl]butan-2-amine [Chen 2007]; (2R)-1-(2,5-difluorophenyl)-4-[(4R)-1,4-dimethyl-2-(trifluoromethyl)-1,4,6,7-tetrahydro-5H-imidazo[4,5-c]pyridin-5-yl]-4-oxobutan-2-amine [Chen 2007]; (2R)-1-(2,5-difluorophenyl)-4-[(4S)-1,4-dimethyl-2-(trifluoromethyl)-1,4,6,7-tetrahydro-5H-imidazo[4,5-c]pyridin-5-yl]-4-oxobutan-2-amine [Chen 2007]; (2R)-1-(2,5-difluorophenyl)-4-[1-(2-methylpropyl)-2-(trifluoromethyl)-1,4,6,7-tetrahydro-5H-imidazo[4,5-c]pyridin-5-yl]-4-oxobutan-2-amine [Chen 2007]; (2R)-1-(2,5-difluorophenyl)-4-[1-(4-fluorobenzyl)-2-(trifluoromethyl)-1,4,6,7-tetrahydro-5H-imidazo[4,5-c]pyridin-5-yl]-4-oxobutan-2-amine [Chen 2007]; (2R)-1-(2,5-difluorophenyl)-4-[1-ethyl-2-(trifluoromethyl)-1,4,6,7-tetrahydro-5H-imidazo[4,5-c]pyridin-5-yl]-4-oxobutan-2-amine [Chen 2007]; (2R)-1-(2,5-difluorophenyl)-4-[1-methyl-2-(trifluoromethyl)-1,4,6,7-tetrahydro-5H-imidazo[4,5-c]pyridin-5-yl]-4-oxobutan-2-amine [Chen 2007]; (2R)-1-(2,5-difluorophenyl)-4-[2-(4-fluorophenyl)-1-methyl-1,4,6,7-tetrahydro-5H-imidazo[4,5-c]pyridin-5-yl]-4-oxobutan-2-amine [Chen 2007]; (2R)-1-(2,5-difluorophenyl)-4-[3-(2-methylpropyl)-2-(trifluoromethyl)-3,4,6,7-tetrahydro-5H-imidazo[4,5-c]pyridin-5-yl]-4-oxobutan-2-amine [Chen 2007]; (2R)-1-(2,5-difluorophenyl)-4-[3-(4-fluorobenzyl)-2-(trifluoromethyl)-3,4,6,7-tetrahydro-5H-imidazo[4,5-c]pyridin-5-yl]-4-oxobutan-2-amine [Chen 2007]; (2R)-1-(2,5-difluorophenyl)-4-[3-ethyl-2-(trifluoromethyl)-3,4,6,7-tetrahydro-5H-imidazo[4,5-c]pyridin-5-yl]-4-oxobutan-2-amine [Chen 2007]; (2R)-1-(2,5-difluorophenyl)-4-[3-methyl-2-(trifluoromethyl)-3,4,6,7-tetrahydro-5H-imidazo[4,5-c]pyridin-5-yl]-4-oxobutan-2-amine [Chen 2007]; (2R)-4-oxo-1-(2,4,5-trifluorophenyl)-4-[1,4,4-trimethyl-2-(trifluoromethyl)-1,4,6,7-tetrahydro-5H-imidazo[4,5-c]pyridin-5-yl]butan-2-amine [Chen 2007]; (2R)-4-[(4R)-1-methyl-4-(trifluoromethyl)-1,4,6,7-tetrahydro-5H-imidazo[4,5-c]pyridin-5-yl]-4-oxo-1-(2,4,5-trifluorophenyl)butan-2-amine [Chen 2007]
Inhibitors (-) in Rattus norvegicus: (2R)-4-[(4R)-2-cyclopropyl-1,4-dimethyl-1,4,6,7-tetrahydro-5H-imidazo[4,5-c]pyridin-5-yl]-4-oxo-1-(2,4,5-trifluorophenyl)butan-2-amine [Chen 2007]; (2R)-4-[(4R)-2-tert-butyl-1,4-dimethyl-1,4,6,7-tetrahydro-5H-imidazo[4,5-c]pyridin-5-yl]-4-oxo-1-(2,4,5-trifluorophenyl)butan-2-amine [Chen 2007]; (2R)-4-[(4R)-4-(4-fluorobenzyl)-1-methyl-2-(trifluoromethyl)-1,4,6,7-tetrahydro-5H-imidazo[4,5-c]pyridin-5-yl]-4-oxo-1-(2,4,5-trifluorophenyl)butan-2-amine [Chen 2007]; (2R)-4-[(4R)-4-benzyl-1-methyl-2-(trifluoromethyl)-1,4,6,7-tetrahydro-5H-imidazo[4,5-c]pyridin-5-yl]-4-oxo-1-(2,4,5-trifluorophenyl)butan-2-amine [Chen 2007]; (2R)-4-[(4R)-4-cyclopropyl-1-methyl-2-(trifluoromethyl)-1,4,6,7-tetrahydro-5H-imidazo[4,5-c]pyridin-5-yl]-4-oxo-1-(2,4,5-trifluorophenyl)butan-2-amine [Chen 2007]; (2R)-4-[(4R)-4-ethyl-1-methyl-2-(trifluoromethyl)-1,4,6,7-tetrahydro-5H-imidazo[4,5-c]pyridin-5-yl]-4-oxo-1-(2,4,5-trifluorophenyl)butan-2-amine [Chen 2007]; (2R)-4-[(4S)-1-methyl-4-(trifluoromethyl)-1,4,6,7-tetrahydro-5H-imidazo[4,5-c]pyridin-5-yl]-4-oxo-1-(2,4,5-trifluorophenyl)butan-2-amine [Chen 2007]; (2R)-4-[(4S)-2-cyclopropyl-1,4-dimethyl-1,4,6,7-tetrahydro-5H-imidazo[4,5-c]pyridin-5-yl]-4-oxo-1-(2,4,5-trifluorophenyl)butan-2-amine [Chen 2007]; (2R)-4-[(4S)-2-tert-butyl-1,4-dimethyl-1,4,6,7-tetrahydro-5H-imidazo[4,5-c]pyridin-5-yl]-4-oxo-1-(2,4,5-trifluorophenyl)butan-2-amine [Chen 2007]; (2R)-4-[(4S)-4-(4-fluorobenzyl)-1-methyl-2-(trifluoromethyl)-1,4,6,7-tetrahydro-5H-imidazo[4,5-c]pyridin-5-yl]-4-oxo-1-(2,4,5-trifluorophenyl)butan-2-amine [Chen 2007]; (2R)-4-[(4S)-4-benzyl-1-methyl-2-(trifluoromethyl)-1,4,6,7-tetrahydro-5H-imidazo[4,5-c]pyridin-5-yl]-4-oxo-1-(2,4,5-trifluorophenyl)butan-2-amine [Chen 2007]; (2R)-4-[(4S)-4-cyclopropyl-1-methyl-2-(trifluoromethyl)-1,4,6,7-tetrahydro-5H-imidazo[4,5-c]pyridin-5-yl]-4-oxo-1-(2,4,5-trifluorophenyl)butan-2-amine [Chen 2007]; (2R)-4-[(4S)-4-ethyl-1-methyl-2-(trifluoromethyl)-1,4,6,7-tetrahydro-5H-imidazo[4,5-c]pyridin-5-yl]-4-oxo-1-(2,4,5-trifluorophenyl)butan-2-amine [Chen 2007]; (2R)-4-[1,4-dimethyl-2-(trifluoromethyl)-1,4,6,7-tetrahydro-5H-imidazo[4,5-c]pyridin-5-yl]-4-oxo-1-(2,4,5-trifluorophenyl)butan-2-amine [Chen 2007]; (1R)-2-[[(3R,4R)-4-amino-1-[1-[4-(1H-1,2,4-triazol-1-yl)phenyl]ethyl]pyrrolidin-3-yl]carbonyl]cyclopentanecarbonitrile [Corbett 2007]; 4-[[(3R,4R)-3-amino-4-[[(2R)-2-cyanocyclopentyl]carbonyl]pyrrolidin-1-yl]methyl]-2-methylbenzonitrile (instability in human and dog plasma, but not in rat plasma. Unstable in fresh rat, dog, and human blood) [Corbett 2007]

Enzyme: EC 3.4.14.5: dipeptidyl-peptidase IV.

References:
[Rosenblum 2003] Rosenblum, J.S.; Kozarich, J.W. Prolyl peptidases: a serine protease subfamily with high potential for drug discovery (2003), Curr. Opin. Chem. Biol., 7, 496-504.
[Longenecker 2006] Longenecker, K.L.; Stewart, K.D.; Madar, D.J.; Jakob, C.G.; Fry, E.H.; Wilk, S.; Lin, C.W.; Ballaron, S.J.; Stashko, M.A.; Lubben, T.H.; Yong, H.; Pireh, D.; Pei, Z.; Basha, F.; Wiedeman, P.E.; von Geldern, T.W.; Trevillyan, J.M.; Stoll, V.S. Crystal structures of DPP-IV (CD26) from rat kidney exhibit flexible accommodation of peptidase-selective inhibitors (2006), Biochemistry, 45, 7474-7482.
[Abe 2005] Abe, M.; Akiyama, T.; Umezawa, Y.; Yamamoto, K.; Nagai, M.; Yamazaki, H.; Ichikawa, Y.; Muraoka, Y. Synthesis and biological activity of sulphostin analogues, novel dipeptidyl peptidase IV inhibitors (2005), Bioorg. Med. Chem., 13, 785-797.
[Sakashita 2006] Sakashita, H.; Akahoshi, F.; Kitajima, H.; Tsutsumiuchi, R.; Hayashi, Y. [(S)-gamma-(Arylamino)prolyl]thiazolidine compounds as a novel series of potent and stable DPP-IV inhibitors (2006), Bioorg. Med. Chem., 14, 3662-3671.
[Kim 2005] Kim, K.R.; Rhee, S.D.; Kim, H.Y.; Jung, W.H.; Yang, S.D.; Kim, S.S.; Ahn, J.H.; Cheon, H.G. KR-62436, 6-{2-[2-(5-cyano-4,5-dihydropyrazol-1-yl)-2-oxoethylamino]ethylamino}nicotinonitrile, is a novel dipeptidyl peptidase-IV (DPP-IV) inhibitor with anti-hyperglycemic activity (2005), Eur. J. Pharmacol., 518, 63-70.
[Girardi 2008] Girardi, A.C.; Fukuda, L.E.; Rossoni, L.V.; Malnic, G.; Reboucas, N.A. Dipeptidyl peptidase IV inhibition downregulates Na+ - H+ exchanger NHE3 in rat renal proximal tubule (2008), Am. J. Physiol. Renal Physiol., 294, F414-F422.
[Kondo 2007a] Kondo, T.; Nekado, T.; Sugimoto, I.; Ochi, K.; Takai, S.; Kinoshita, A.; Tajima, Y.; Yamamoto, S.; Kawabata, K.; Nakai, H.; Toda, M. Design and synthesis of new potent dipeptidyl peptidase IV inhibitors with enhanced ex vivo duration (2007), Bioorg. Med. Chem., 15, 2631-2650.
[Kondo 2007b] Kondo, T.; Sugimoto, I.; Nekado, T.; Ochi, K.; Ohtani, T.; Tajima, Y.; Yamamoto, S.; Kawabata, K.; Nakai, H.; Toda, M. Design and synthesis of long-acting inhibitors of dipeptidyl peptidase IV (2007), Bioorg. Med. Chem., 15, 2715-2735.
[Sakashita 2007] Sakashita, H.; Akahoshi, F.; Yoshida, T.; Kitajima, H.; Hayashi, Y.; Ishii, S.; Takashina, Y.; Tsutsumiuchi, R.; Ono, S. Lead optimization of [(S)-gamma-(arylamino)prolyl]thiazolidine focused on gamma-substituent: Indoline compounds as potent DPP-IV inhibitors (2007), Bioorg. Med. Chem., 15, 641-655.
[Kondo 2008] Kondo, T.; Nekado, T.; Sugimoto, I.; Ochi, K.; Takai, S.; Kinoshita, A.; Hatayama, A.; Yamamoto, S.; Kawabata, K.; Nakai, H.; Toda, M. Discovery of long-acting N-(cyanomethyl)-N-alkyl-L-prolinamide inhibitors of dipeptidyl peptidase IV (2008), Bioorg. Med. Chem., 16, 190-208.
[Tsai 2006] Tsai, T.Y.; Coumar, M.S.; Hsu, T.; Hsieh, H.P.; Chien, C.H.; Chen, C.T.; Chang, C.N.; Lo, Y.K.; Wu, S.H.; Huang, C.Y.; Huang, Y.W.; Wang, M.H.; Wu, H.Y.; Lee, H.J.; Chen, X.; Chao, Y.S.; Jiaang, W.T. Substituted pyrrolidine-2,4-dicarboxylic acid amides as potent dipeptidyl peptidase IV inhibitors (2006), Bioorg. Med. Chem. Lett., 16, 3268-3272.
[Kurukulasuriya 2006] Kurukulasuriya, R.; Rohde, J.J.; Szczepankiewicz, B.G.; Basha, F.; Lai, C.; Jae, H.S.; Winn, M.; Stewart, K.D.; Longenecker, K.L.; Lubben, T.W.; Ballaron, S.J.; Sham, H.L.; von Geldern, T.W. Xanthine mimetics as potent dipeptidyl peptidase IV inhibitors (2006), Bioorg. Med. Chem. Lett., 16, 6226-6230.
[Coumar 2007] Coumar, M.S.; Chang, C.N.; Chen, C.T.; Chen, X.; Chien, C.H.; Tsai, T.Y.; Cheng, J.H.; Wu, H.Y.; Han, C.H.; Wu, S.H.; Huang, Y.W.; Hsu, T.; Hsu, L.J.; Chao, Y.S.; Hsieh, H.P.; Jiaang, W.T. 3-[2-((2S)-2-Cyano-pyrrolidin-1-yl)-2-oxo-ethylamino]-3-methyl-butyramide analogues as selective DPP-IV inhibitors for the treatment of type-II diabetes (2007), Bioorg. Med. Chem. Lett., 17, 1274-1279.
[Yoshida 2007] Yoshida, T.; Sakashita, H.; Akahoshi, F.; Hayashi, Y. [(S)-gamma-(4-Aryl-1-piperazinyl)-l-prolyl]thiazolidines as a novel series of highly potent and long-lasting DPP-IV inhibitors (2007), Bioorg. Med. Chem. Lett., 17, 2618-2621.
[Kim 2007] Kim, D.; Kowalchick, J.E.; Edmondson, S.D.; Mastracchio, A.; Xu, J.; Eiermann, G.J.; Leiting, B.; Wu, J.K.; Pryor, K.D.; Patel, R.A.; He, H.; Lyons, K.A.; Thornberry, N.A.; Weber, A.E. Triazolopiperazine-amides as dipeptidyl peptidase IV inhibitors: close analogs of JANUVIA (sitagliptin phosphate) (2007), Bioorg. Med. Chem. Lett., 17, 3373-3377.
[Biftu 2007a] Biftu, T.; Scapin, G.; Singh, S.; Feng, D.; Becker, J.W.; Eiermann, G.; He, H.; Lyons, K.; Patel, S.; Petrov, A.; Sinha-Roy, R.; Zhang, B.; Wu, J.; Zhang, X.; Doss, G.A.; Thornberry, N.A.; Weber, A.E. Rational design of a novel, potent, and orally bioavailable cyclohexylamine DPP-4 inhibitor by application of molecular modeling and X-ray crystallography of sitagliptin (2007), Bioorg. Med. Chem. Lett., 17, 3384-3387.
[Koo 2007] Koo, K.D.; Kim, M.J.; Kim, S.; Kim, K.H.; Hong, S.Y.; Hur, G.C.; Yim, H.J.; Kim, G.T.; Han, H.O.; Kwon, O.H.; Kwon, T.S.; Koh, J.S.; Lee, C.S. Synthesis, SAR, and X-ray structure of novel potent DPPIV inhibitors: oxadiazolyl ketones (2007), Bioorg. Med. Chem. Lett., 17, 4167-4172.
[Biftu 2007b] Biftu, T.; Feng, D.; Qian, X.; Liang, G.B.; Kieczykowski, G.; Eiermann, G.; He, H.; Leiting, B.; Lyons, K.; Petrov, A.; Sinha-Roy, R.; Zhang, B.; Scapin, G.; Patel, S.; Gao, Y.D.; Singh, S.; Wu, J.; Zhang, X.; Thornberry, N.A.; Weber, A.E. (3R)-4-[(3R)-3-Amino-4-(2,4,5-trifluorophenyl)butanoyl]-3-(2,2,2-trifluoroethyl)-1,4-diazepan-2-one, a selective dipeptidyl peptidase IV inhibitor for the treatment of type 2 diabetes (2007), Bioorg. Med. Chem. Lett., 17, 49-52.
[Chen 2007] Chen, P.; Caldwell, C.G.; Mathvink, R.J.; Leiting, B.; Marsilio, F.; Patel, R.A.; Wu, J.K.; He, H.; Lyons, K.A.; Thornberry, N.A.; Weber, A.E. Imidazopiperidine amides as dipeptidyl peptidase IV inhibitors for the treatment of diabetes (2007), Bioorg. Med. Chem. Lett., 17, 5853-5857.
[Corbett 2007] Corbett, J.W.; Dirico, K.; Song, W.; Boscoe, B.P.; Doran, S.D.; Boyer, D.; Qiu, X.; Ammirati, M.; Vanvolkenburg, M.A.; McPherson, R.K.; Parker, J.C.; Cox, E.D. Design and synthesis of potent amido- and benzyl-substituted cis-3-amino-4-(2-cyanopyrrolidide)pyrrolidinyl DPP-IV inhibitors (2007), Bioorg. Med. Chem. Lett., 17, 6707-6713.
[Matsuyama-Yokono 2008] Matsuyama-Yokono, A.; Tahara, A.; Nakano, R.; Someya, Y.; Nagase, I.; Hayakawa, M.; Shibasaki, M. ASP8497 is a novel selective and competitive dipeptidyl peptidase-IV inhibitor with antihyperglycemic activity (2008), Biochem. Pharmacol., 76, 98-107.
[Tsai 2009a] Tsai, T.Y.; Hsu, T.; Chen, C.T.; Cheng, J.H.; Chiou, M.C.; Huang, C.H.; Tseng, Y.J.; Yeh, T.K.; Huang, C.Y.; Yeh, K.C.; Huang, Y.W.; Wu, S.H.; Wang, M.H.; Chen, X.; Chao, Y.S.; Jiaang, W.T. Rational design and synthesis of potent and long-lasting glutamic acid-based dipeptidyl peptidase IV inhibitors (2009), Bioorg. Med. Chem. Lett., 19, 1908-1912.
[Thomas 2008] Thomas, L.; Eckhardt, M.; Langkopf, E.; Tadayyon, M.; Himmelsbach, F.; Mark, M. (R)-8-(3-amino-piperidin-1-yl)-7-but-2-ynyl-3-methyl-1-(4-methyl-quinazolin-2-ylmethyl)-3,7-dihydro-purine-2,6-dione (BI 1356), a novel xanthine-based dipeptidyl peptidase 4 inhibitor, has a superior potency and longer duration of action compared with oth (2008), J. Pharmacol. Exp. Ther., 325, 175-182.
[Nordhoff 2009a] Nordhoff, S.; Cerezo-Galvez, S.; Deppe, H.; Hill, O.; Lopez-Canet, M.; Rummey, C.; Thiemann, M.; Matassa, V.G.; Edwards, P.J.; Feurer, A. Discovery of beta-homophenylalanine based pyrrolidin-2-ylmethyl amides and sulfonamides as highly potent and selective inhibitors of dipeptidyl peptidase IV (2009), Bioorg. Med. Chem. Lett., 19, 4201-4203.